SLF2 (family with sequence similarity 178, member A)
Signalling relations curated in SPIKE. Organism: Homo sapiens.

- Upstream: ATR regulates (effect not stated) SLF2 by phosphorylation. Stokes et al (Comb Lab) [Stokes 2007, PMID 18077418]
- Upstream: ATM regulates (effect not stated) SLF2 by phosphorylation [Matsuoka 2007, PMID 17525332]